CTP biosynthesis via de novo pathway in Ralstonia nicotianae (strain ATCC BAA-1114 / GMI1000) (Ralstonia solanacearum)

Class: Pyrimidine metabolism

Sub-pathway: UDP from UMP (UMPK route)
Step 1 of 1: Uridylate kinase, gene pyrH (RSc1406), UniProt Q8XZI9, EC 2.7.4.22
  UMP + ATP = UDP + ADP [RHEA:24400]
  Regulation: Inhibited by UTP.
  Location: Cytoplasm
  Function: Catalyzes the reversible phosphorylation of UMP to UDP.
  Evidence for the pathway: by sequence model

Sub-pathway: CTP from UDP
Step 2 of 2: CTP synthase, gene pyrG (RSc1126), UniProt Q8Y0B8, EC 6.3.4.2
  UTP + L-glutamine + ATP + H2O = CTP + L-glutamate + ADP + phosphate + 2 H(+) [RHEA:26426]
  L-glutamine + H2O = L-glutamate + NH4(+) [RHEA:15889]
  UTP + NH4(+) + ATP = CTP + ADP + phosphate + 2 H(+) [RHEA:16597]
  Regulation: Allosterically activated by GTP, when glutamine is the substrate; GTP has no effect on the reaction when ammonia is the substrate. The allosteric effector GTP functions by stabilizing the protein conformation that binds the tetrahedral intermediate(s) formed during glutamine hydrolysis. Inhibited by the product CTP, via allosteric rather than competitive inhibition.
  Evidence for the pathway: by sequence model
